myoblast fusion enabled by jam2a,jam3b,wasf2,wasf3b,waslb,wasa,wasb Drer
GO-CAM causal activity model. Organism: Danio rerio.

Steps, upstream to downstream:
1. activity of jam2a [mutant phenotype: PMID 35709765]
   occurs in: fast muscle myoblast [PMID 35709765]
   is causally upstream of or within step 2 (myoblast fusion) [mutant phenotype: PMID 35709765]

2. myoblast fusion
   occurs in: fast muscle myoblast [PMID 35709765]

3. activity of jam3b [mutant phenotype: PMID 35709765]
   occurs in: fast muscle myoblast [PMID 35709765]
   is causally upstream of or within step 4 (myoblast fusion) [mutant phenotype: PMID 35709765]

4. myoblast fusion
   occurs in: fast muscle myoblast [PMID 35709765]

5. activity of wasb [mutant phenotype: PMID 35709765]
   occurs in: fast muscle myoblast [PMID 35709765]
   is causally upstream of or within step 8 (myoblast fusion) [genetic interaction, mutant phenotype: PMID 35709765]

6. activity of wasla [mutant phenotype: PMID 35709765]
   occurs in: fast muscle myoblast [PMID 35709765]
   is causally upstream of or within step 8 (myoblast fusion) [genetic interaction, mutant phenotype: PMID 35709765]

7. activity of waslb [mutant phenotype: PMID 35709765]
   occurs in: fast muscle myoblast [PMID 35709765]
   is causally upstream of or within step 8 (myoblast fusion) [genetic interaction, mutant phenotype: PMID 35709765]

8. myoblast fusion
   occurs in: fast muscle myoblast [PMID 35709765]

Gene products: jam2a, jam3b, wasb, wasla, waslb